butylbenzyl phthalate
Gallus gallus, Comparative Toxicogenomics Database, MeSH C027561

Interactions in context:
- butylbenzyl phthalate binds to and results in increased activity of ESR1 protein (PMID 33049310)
